Organism: Staphylococcus aureus (strain Mu50 / ATCC 700699)

Sub-pathway: 2-amino-4-hydroxy-6-hydroxymethyl-7,8-dihydropteridine diphosphate from 7,8-dihydroneopterin triphosphate
Step 3 of 4: Dihydroneopterin aldolase, gene folB (SAV0515), UniProt P64145, EC 4.1.2.25, 5.1.99.8
  7,8-dihydroneopterin = 6-hydroxymethyl-7,8-dihydropterin + glycolaldehyde [RHEA:10540]
  7,8-dihydroneopterin = 7,8-dihydromonapterin [RHEA:45328]

Sub-pathway: 7,8-dihydrofolate from 2-amino-4-hydroxy-6-hydroxymethyl-7,8-dihydropteridine diphosphate and 4-aminobenzoate
Step 1 of 2: Dihydropteroate synthase, gene folP (SAV0514), UniProt P64141, EC 2.5.1.15
  (7,8-dihydropterin-6-yl)methyl diphosphate + 4-aminobenzoate = 7,8-dihydropteroate + diphosphate [RHEA:19949]
  Cofactors: Mg(2+)

Sub-pathway: 5,6,7,8-tetrahydrofolate from 7,8-dihydrofolate
Step 1 of 1: Dihydrofolate reductase, gene folA (SAV1426), UniProt P0A016, EC 1.5.1.3
  (6S)-5,6,7,8-tetrahydrofolate + NADP(+) = 7,8-dihydrofolate + NADPH + H(+) [RHEA:15009]
  Function: Key enzyme in folate metabolism. Catalyzes an essential reaction for de novo glycine and purine synthesis, and for DNA precursor synthesis (By similarity).

Pathway: tetrahydrofolate biosynthesis (cofactor biosynthesis) in Staphylococcus aureus (strain Mu50 / ATCC 700699).
